gibberellin 13-oxidase
KEGG ortholog K24460
Symbol: GA13ox
EC: 1.14.-.-

Reactions catalysed
  Gibberellin A9 <=> Gibberellin A20 (R06332)

Pathways
  Diterpenoid biosynthesis (map00904)
  Metabolic pathways (map01100)
  Biosynthesis of secondary metabolites (map01110)

References
  Zhang Y et al. The gibberellin 13-oxidase that specifically converts gibberellin A9 to A20 in Tripterygium wilfordii is a 2-oxoglutarate-dependent dioxygenase. Planta 250:1613-1620 (2019) doi:10.1007/s00425-019-03240-0
